Selenocysteinyl-tRNA(Sec) biosynthesis in Rhodopseudomonas palustris (strain HaA2)

Class: Aminoacyl-tRNA biosynthesis

Sub-pathway: L-seryl-tRNA(Sec) from L-serine and tRNA(Sec)
Step 1 of 1: Serine--tRNA ligase, gene serS (RPB_2742), UniProt Q2IWG6, EC 6.1.1.11
  tRNA(Ser) + L-serine + ATP = L-seryl-tRNA(Ser) + AMP + diphosphate + H(+) [RHEA:12292]
  tRNA(Sec) + L-serine + ATP = L-seryl-tRNA(Sec) + AMP + diphosphate + H(+) [RHEA:42580]
  Location: Cytoplasm
  Function: Catalyzes the attachment of serine to tRNA(Ser). Is also able to aminoacylate tRNA(Sec) with serine, to form the misacylated tRNA L-seryl-tRNA(Sec), which will be further converted into selenocysteinyl-tRNA(Sec).
  Evidence for the pathway: by sequence model
